Curated chemical-gene interactions, Comparative Toxicogenomics Database
Organism: Danio rerio

Effects on cell and tissue processes:
- the compound results in increased chemosensory behavior (PMID 29499247)
- the compound results in increased positive regulation of locomotion involved in locomotory behavior (PMID 29499247)

Compound: Bicuculline (MeSH D001640)
